TESC (Homo sapiens): relations recorded in Comparative Toxicogenomics Database
Pathway Commons computed the links between genes from records about chemicals. Many just mean that two genes share a chemical or a treatment in the cited papers.

TESC has its expression controlled by NOG [PMID 27188386]; PPARA [PMID 19710929].
TESC is affected by 2,2',4,4'-Tetrabromodiphenyl ether [PMID 19095052]; 2,3,7,8-tetrachlorodibenzodioxine [PMID 26238291]; 3,3',5,5'-tetrabromobisphenol A [PMID 31326446]; N(alpha)-methyl-L-tryptophan [PMID 31054353]; S-(1,2-dichlorovinyl)-L-cysteine [PMID 35811015]; Tetrachlorobisphenol A [PMID 31326446]; aflatoxin B1 [PMID 30157460]; all-trans-retinoic acid [PMID 23724009, 33167477]; benzo[a]pyrene [PMID 20064835, 27901495]; bisphenol A [PMID 30903817]; cisplatin [PMID 27392435]; cobalt dichloride [PMID 22941251]; copper(II) sulfate [PMID 19549813]; cyclosporin A [PMID 25562108, 27989131]; diuron [PMID 35967413]; dorsomorphin [PMID 27188386]; doxorubicin [PMID 29803840]; entinostat [PMID 26272509, 27188386]; lipopolysaccharide [PMID 35811015]; nickel atom [PMID 25583101]; phenylmercury acetate [PMID 26272509, 27188386]; pirinixic acid [PMID 19710929]; silicon dioxide [PMID 23806026]; sunitinib [PMID 31533062]; trichostatin A [PMID 24935251].
TESC is affected by triclosan [PMID 30510588]; valproic acid [PMID 17292431, 21427059, 23179753, 24383497, 24935251, 25979313 and 4 more]; zoledronic acid [PMID 24714768].